Tsc2 (TSC complex subunit 2)
Rattus norvegicus, PhosphoSitePlus regulatory sites

Protein type: Cell cycle regulation; GAP; GAP, misc.; Nuclear receptor co-regulator; Tumor suppressor
UniProt: P49816-2

Modified sites with a known effect (11):
- T1203 phosphorylation: EILVRRPtGNTSWLM | process: signaling pathway regulation | note: activation of mTORC1 | PMID 21561859
- S1211 phosphorylation: TALYKSLsVPAAGTA | function: molecular association, regulation | protein binding: 14-3-3 beta (induced) | PMID 12364343
- T1228 phosphorylation: PTLPRSNtVASFSSL | function: phosphorylation | note: regulates p70S6K phosphorylation | PMID 14651849
- S1338 phosphorylation: VDLSFQPsQPLSKSS | function: phosphorylation | process: apoptosis, altered; cell growth, altered | PMID 14651849
- S1342 phosphorylation: FQPSQPLsKSSSSPE | function: phosphorylation | process: apoptosis, altered; cell growth, altered | PMID 14651849
- S1346 phosphorylation: QPLSKSSsSPELQTL | function: phosphorylation | process: apoptosis, altered; cell growth, altered | PMID 14651849; 17244624
- T1373 phosphorylation: SSEGARPtVDLSFQP | function: activity, inhibited; phosphorylation | process: translation, altered; apoptosis, inhibited | note: inhibits mTOR signaling.  required for Wnt-3a to stimulation phosphorylation of S6K and 4EBP1 and increase protein levels of cyclin D1 and VEGF (cyclin D1 through translation not transcription). | PMID 16959574
- S1377 phosphorylation: ARPTVDLsFQPSQPL | function: activity, inhibited; phosphorylation | process: translation, altered; apoptosis, inhibited | note: inhibits mTOR signaling.  required for Wnt-3a to stimulation phosphorylation of S6K and 4EBP1 and increase protein levels of cyclin D1 and VEGF (cyclin D1 through translation not transcription). | PMID 16959574
- S1381 phosphorylation: VDLSFQPsQPLSKSS | function: activity, inhibited; phosphorylation | process: translation, altered; apoptosis, inhibited | note: inhibits mTOR signaling.  required for Wnt-3a to stimulation phosphorylation of S6K and 4EBP1 and increase protein levels of cyclin D1 and VEGF (cyclin D1 through translation not transcription). | PMID 16959574
- S1385 phosphorylation: FQPSQPLsKSSSSPE | function: activity, inhibited; phosphorylation | process: translation, altered; apoptosis, inhibited | note: inhibits mTOR signaling.  required for Wnt-3a to stimulation phosphorylation of S6K and 4EBP1 and increase protein levels of cyclin D1 and VEGF (cyclin D1 through translation not transcription). | PMID 16959574
- Y1573 phosphorylation: NEHGSYRyTEFLTGL | domain Rap_GAP | function: activity, induced; molecular association, regulation | process: cell growth, altered | protein binding: TSC1 (induced) | PMID 11290735
